3-(3-chloro-4-methoxylphenyl)-1-methylurea (cpd39187) in ModelSEED biochemistry

formula C9H11ClN2O2, charge 0; SMILES CNC(=O)Nc1ccc(OC)c(Cl)c1; InChIKey YWHRNWZTCCNWSH-UHFFFAOYSA-N

Synonyms: N'-(3-chloro-4-methoxylphenyl)-N-methylurea; metoxuron-monodemethyl

MetaCyc CPD-23275; ChEBI 157702

Formed in:
- O2 + 2 H+ + Dosanex + 2 reduced [2Fe-2S]-[ferredoxin] <=> H2O + Formaldehyde + 3-(3-chloro-4-methoxylphenyl)-1-methylurea + 2 oxidized [2Fe-2S]-[ferredoxin] (rxn55945)
- O2 + 2 H+ + Dosanex + 2 Reduced-ferredoxins <=> H2O + Formaldehyde + 2 Oxidized-ferredoxins + 3-(3-chloro-4-methoxylphenyl)-1-methylurea (rxn60379)